MNXR152967: ATP:D-mannose 6-phosphotransferase, chloroplast

Reaction: D-mannose + ATP = alpha-D-mannose 6-phosphate + H(+) + ADP
Mass and charge balanced.
Compounds:
- D-mannose (MNXM1364107; chebi:4208), C6H12O6, charge 0, SMILES OC[C@H]1OC(O)[C@@H](O)[C@@H](O)[C@@H]1O
- ATP (MNXM3; chebi:30616), C10H12N5O13P3, charge -4, SMILES NC1=NC=NC2=C1N=CN2[C@@H]1O[C@H](COP(=O)([O-])OP(=O)([O-])OP(=O)([O-])[O-])[C@@H](O)[C@H]1O
- alpha-D-mannose 6-phosphate (MNXM1364108; chebi:60332), C6H11O9P, charge -2, SMILES O=P([O-])([O-])OC[C@H]1O[C@H](O)[C@@H](O)[C@@H](O)[C@@H]1O
- H(+) (MNXM1; mnx:PROTON), H, charge 1, SMILES [H+]
- ADP (MNXM40333; chebi:456216), C10H12N5O10P2, charge -3, SMILES NC1=NC=NC2=C1N=CN2[C@@H]1O[C@H](COP(=O)([O-])OP(=O)([O-])[O-])[C@@H](O)[C@H]1O
EC numbers: 2.7.1.1 (hexokinase); 2.7.1.2 (glucokinase); 2.7.1.4 (fructokinase); 2.7.1.55 (allose kinase); 2.7.1.60 (N-acylmannosamine kinase); 2.7.1.7 (mannokinase)

The same reaction in each source database:
- BiGG AM6PTh (ATP:D-mannose 6-phosphotransferase, chloroplast): ADP C10H12N5O10P2 + H+ + D-Mannose 6-phosphate = ATP C10H12N5O13P3 + D-Mannose
- BiGG HEX4 (Hexokinase (D-mannose:ATP)): ADP C10H12N5O10P2 + H+ + D-Mannose 6-phosphate = ATP C10H12N5O13P3 + D-Mannose
- KEGG R01326 (ATP:D-mannose 6-phosphotransferase): ATP + D-Mannose <=> ADP + D-Mannose 6-phosphate
- MetaCyc MANNKIN-RXN: D-mannopyranose + ATP => D-mannopyranose 6-phosphate + ADP + H+
- Rhea 11028: D-mannose + ATP = D-mannose 6-phosphate + ADP + H(+)
- SABIO-RK 575: ATP + D-Mannose = ADP + D-Mannose 6-phosphate
- ModelSEED rxn00975 (ATP:D-mannose 6-phosphotransferase; R01326; hexokinase (D-mannose:ATP)): ATP + D-Mannose = ADP + H+ + D-mannose-6-phosphate
- ModelSEED rxn32484 (ATP:D-mannose 6-phosphotransferase; hexokinase (D-mannose:ATP); rxn1516_p): ATP + D-Mannose = ADP + H+ + D-mannose-6-phosphate
- ModelSEED rxn32488 (ATP:D-mannose 6-phosphotransferase; hexokinase (D-mannose:ATP); rxn1516_m): ATP + D-Mannose = ADP + H+ + D-mannose-6-phosphate
